MNXR168077: reaction in the MetaNetX namespace

Reaction: (2E)-dodecenoyl-[ACP] + NADPH = NADP(+) + Dodecanoyl-[acyl-carrier protein]
Not balanced or not checked.
Compounds:
- (2E)-dodecenoyl-[ACP] (MNXM1091254; rheaG:9643)
- NADPH (MNXM738702; chebi:57783), C21H26N7O17P3, charge -4, SMILES NC(=O)C1=CN([C@@H]2O[C@H](COP(=O)([O-])OP(=O)([O-])OC[C@H]3O[C@@H](N4C=NC5=C4N=CN=C5N)[C@H](OP(=O)([O-])[O-])[C@@H]3O)[C@@H](O)[C@H]2O)C=CC1
- NADP(+) (MNXM5; chebi:58349), C21H25N7O17P3, charge -3, SMILES NC(=O)C1=CC=C[N+]([C@@H]2O[C@H](COP(=O)([O-])OP(=O)([O-])OC[C@H]3O[C@@H](N4C=NC5=C4N=CN=C5N)[C@H](OP(=O)([O-])[O-])[C@@H]3O)[C@@H](O)[C@H]2O)=C1
- Dodecanoyl-[acyl-carrier protein] (MNXM726234; keggC:C05223), C12H23OS*, charge 0, SMILES [*]SC(=O)CCCCCCCCCCC

The same reaction in each source database:
- Rhea 41880: (2E)-dodecenoyl-[ACP] + NADPH + H(+) = dodecanoyl-[ACP] + NADP(+)
